Immune Cells and Cytokines on Different Cells in OA
Effects of Immune Cells and Cytokines on Different Cells in OA. Pan Luo, et al. J Inflamm Res. 2023;16:2329-2343. PMC10239267, F1

Effect of immune cells on chondrocyte apoptosis. Macrophages, T cells, B cells, NK cells and neutrophils can secrete IL-1β. IL-1β activates extracellular signal-regulated kinase (ERK) to reduce the production of cartilage ECM. TNF-α is secreted by monocytes and macrophages and results in the degradation of ECM by inducing collagenase and aggrecanase. In addition, IL-1β induces ECM degradation by inducing collagenase and aggrecanase, which leads to chondrocyte hypertrophy and dedifferentiation and eventually to chondrocyte apoptosis, resulting in osteoarthritis (OA). Another important signalling pathway by which IL-1β mediates the progression of OA is NF-κB. Activated IL-1β inhibits the expression of type II collagen and affects chondrocyte metabolism. In addition, MMPs degrade the ECM in a manner dependent on NF-κB, which leads to the degradation of chondrocytes. Insulin-like growth factor-1 (IGF-1) inhibits apoptosis in chondrocytes by regulating the MAPK and PI3K/Akt signalling pathways and inhibiting the NF-κB signalling pathway. Melittin inhibits the development of OA by inhibiting the decrease in type II collagen expression induced by NF-kB. In addition, alpha-mangostin (α-MG) inhibits the NF-kB pathway to limit the development of OA.

Candidate Homo sapiens genes, from OCR of the figure and alias matching: TNFRSF10B, IGF1, IL13, MAPK1, MAPK3, MAPK11, MAPK12, MAPK13, MAPK14, MAPK8, MAPK9, MAPK10, AKT1, AKT2, AKT3, PIK3CA, PIK3CB, PIK3CD, PIK3CG, PIK3R3, PIK3R4, PIK3R5, PIK3R6, PIK3R1, PIK3R2, NFKB1, EPHB2, AMELX, COL6A1, COL6A2, COL6A3, COL6A5, COL6A6, COL7A1, COL8A1, COL8A2, COL9A1, COL9A2, COL9A3, COL10A1, COL11A1, COL11A2, COL12A1, COL13A1, COL14A1, COL15A1, COL16A1, COL17A1, COL18A1, COL19A1, COL20A1, COL21A1, COL22A1, COL23A1, COL24A1, COL25A1, COL26A1, COL27A1, COL28A1, COL1A1, COL1A2, COL4A1, COL4A2, COL4A3, COL4A4, COL4A5, COL4A6, COL5A1, COL5A2, COL5A3, MMP1, MMP2, MMP3, MMP7, MMP8, MMP9, MMP10, MMP11, MMP12, MMP13, MMP14, MMP15, MMP16, MMP17, MMP19, MMP20, MMP21, MMP23B, MMP24, MMP25, MMP26, MMP27, MMP28, TNF
